Organism: Homo sapiens

Ligands in cell-cell communication lists:
1. interleukin 1, beta (IL1B): listed by Kirouac 2010

Receptor: IL1R1/2